An enzyme

## Reaction
- chorismate = 3-hydroxybenzoate + pyruvate

## Reactions in KEGG
- Chorismate <=> 3-Hydroxybenzoate + Pyruvate (R10597)

## Substrates
- chorismate

## Products
- 3-hydroxybenzoate; pyruvate

## Pathways
- Phenylalanine, tyrosine and tryptophan biosynthesis (map00400)

This enzyme is 3-hydroxybenzoate synthase.
EC 4.1.3.45
Class: Lyases > Carbon-carbon lyases > Oxo-acid-lyases
Systematic name: chorismate pyruvate-lyase (3-hydroxybenzoate-forming)
Also called: chorismatase/3-hydroxybenzoate synthase; hyg5 (gene name); bra8 (gene name); XanB2

## Comment
- The enzyme, found in several bacterial species is involved in biosynthesis of secondary products. The enzyme from the bacterium Xanthomonas campestris pv. campestris also has the activity of EC 4.1.3.40, chorismate lyase [3].

## Orthologs
- chorismate lyase / 3-hydroxybenzoate synthase (xanB2, K18240)

## History
- EC 4.1.3.45 created 2013

## References
- Andexer JN et al. Biosynthesis of the immunosuppressants FK506, FK520, and rapamycin involves a previously undescribed family of enzymes acting on chorismate. Proc Natl Acad Sci U S A 108:4776-81 (2011) PMID:21383123
- Jiang Y et al. Identification and characterization of the cuevaene A biosynthetic gene cluster in streptomyces sp. LZ35. Chembiochem 14:1468-75 (2013) PMID:23824670
- Zhou L et al. The diffusible factor synthase XanB2 is a bifunctional chorismatase that links the shikimate pathway to ubiquinone and xanthomonadins biosynthetic pathways. Mol Microbiol 87:80-93 (2013) PMID:23113660
